Relations of Homo sapiens ZNF808 in Comparative Toxicogenomics Database, through Pathway Commons

ZNF808 is affected by Aflatoxin B2 alpha [PMID 30157460]; aflatoxin B1 [PMID 30157460]; benzo[a]pyrene [PMID 27901495, 30157460]; benzo[e]pyrene [PMID 30157460]; doxorubicin [PMID 29803840]; methapyrilene [PMID 30157460]; methyl methanesulfonate [PMID 23649840]; ozone [PMID 35430440]; pentanal [PMID 26079696].